# TPP regulon

Organism: Microcystis aeruginosa NIES-843
Source: RegPrecise 3
Regulator type: RNA regulatory element
Size: 1 genes in 1 operons
Method: comparative genomics reconstruction; positions are relative to the first gene's start codon

Regulated operons:
Operon thiC
  Element: GTCATAGCTAGGGGT... at -104 (score 65.4)
  thiC (MAE_43400): Phosphomethylpyrimidine synthase

Biological process: Thiamine biosynthesis
Effector: Thiamine pyrophosphate
Regulator family: RF00059
Regulog: TPP - Cyanobacteria
